Ligand: Acetylcholine
Organism: Homo sapiens

Receptors in cell-cell communication lists:
- CHRM1 (Muscarinic acetylcholine receptor M1): listed by MEBOCOST, MetaLinksDB; metabolite receptor; metabolite activation; metabolite binding; score 992; PMID 30157420
- CHRM2 (Muscarinic acetylcholine receptor M2): listed by MEBOCOST, MetaLinksDB; metabolite receptor; metabolite activation; metabolite binding; score 985; PMID 23743182
- CHRM3 (Muscarinic acetylcholine receptor M3): listed by MEBOCOST, MetaLinksDB; metabolite receptor; metabolite activation; metabolite binding; score 992; PMID 30157420
- CHRM4 (Muscarinic acetylcholine receptor M4): listed by MEBOCOST, MetaLinksDB; metabolite receptor; metabolite activation; metabolite binding; score 985
- CHRM5 (Muscarinic acetylcholine receptor M5): listed by MEBOCOST, MetaLinksDB; metabolite receptor; metabolite activation; metabolite binding; score 987
- CHRNA1 (Acetylcholine receptor subunit alpha): listed by MEBOCOST, MetaLinksDB; metabolite receptor; metabolite activation; PMID 28045942
- CHRNA10 (Neuronal acetylcholine receptor subunit alpha-10): listed by MEBOCOST, MetaLinksDB; metabolite receptor; metabolite activation
- CHRNA2 (Neuronal acetylcholine receptor subunit alpha-2): listed by MEBOCOST, MetaLinksDB; metabolite receptor; metabolite activation; score 954; PMID 29785025
- CHRNA3 (Neuronal acetylcholine receptor subunit alpha-3): listed by MEBOCOST, MetaLinksDB; metabolite receptor; metabolite activation
- CHRNA4 (Neuronal acetylcholine receptor subunit alpha-4): listed by MEBOCOST, MetaLinksDB; metabolite receptor; metabolite activation; score 993; PMID 15902904
- CHRNA5 (Neuronal acetylcholine receptor subunit alpha-5): listed by MEBOCOST, MetaLinksDB; metabolite transporter; metabolite activation
- CHRNA6 (Neuronal acetylcholine receptor subunit alpha-6): listed by MEBOCOST, MetaLinksDB; metabolite receptor; metabolite activation
- CHRNA7 (Neuronal acetylcholine receptor subunit alpha-7): listed by MEBOCOST, MetaLinksDB; metabolite receptor; metabolite activation; score 922; PMID 32321403
- CHRNA9 (Neuronal acetylcholine receptor subunit alpha-9): listed by MEBOCOST, MetaLinksDB; metabolite receptor; metabolite activation
- CHRNB1 (Acetylcholine receptor subunit beta): listed by MEBOCOST, MetaLinksDB; metabolite receptor; metabolite activation
- CHRNB2 (Neuronal acetylcholine receptor subunit beta-2): listed by MEBOCOST, MetaLinksDB; metabolite receptor; metabolite activation
- CHRNB3 (Neuronal acetylcholine receptor subunit beta-3): listed by MEBOCOST, MetaLinksDB; metabolite receptor; metabolite activation
- CHRNB4 (Neuronal acetylcholine receptor subunit beta-4): listed by MEBOCOST, MetaLinksDB; metabolite receptor; metabolite activation
- CHRND (Acetylcholine receptor subunit delta): listed by MEBOCOST, MetaLinksDB; metabolite receptor; metabolite activation
- CHRNE (Acetylcholine receptor subunit epsilon): listed by MEBOCOST, MetaLinksDB; metabolite receptor; metabolite activation
- CHRNG (Acetylcholine receptor subunit gamma): listed by MEBOCOST, MetaLinksDB; metabolite receptor; metabolite activation
- ACHE (Acetylcholinesterase): listed by MEBOCOST; metabolite enzyme
- ACKR3 (Atypical chemokine receptor 3): listed by MetaLinksDB; metabolite activation; score 921
- ADORA1 (Adenosine receptor A1): listed by MetaLinksDB; metabolite activation; score 931
- ADRA1A (Alpha-1A adrenergic receptor): listed by MetaLinksDB; metabolite activation; score 921
- ADRA1B (Alpha-1B adrenergic receptor): listed by MetaLinksDB; metabolite activation; score 921
- ADRA1D (Alpha-1D adrenergic receptor): listed by MetaLinksDB; metabolite activation; score 921
- ADRA2A (Alpha-2A adrenergic receptor): listed by MetaLinksDB; metabolite activation; score 931
- ADRA2C (Alpha-2C adrenergic receptor): listed by MetaLinksDB; metabolite activation; score 931
- AGTR1 (Type-1 angiotensin II receptor): listed by MetaLinksDB; metabolite activation; score 933
- AGTR2 (Type-2 angiotensin II receptor): listed by MetaLinksDB; metabolite activation; score 921
- APLNR (Apelin receptor): listed by MetaLinksDB; metabolite activation; score 921
- AVPR1A (Vasopressin V1a receptor): listed by MetaLinksDB; metabolite activation; score 921
- BDKRB1 (B1 bradykinin receptor): listed by MetaLinksDB; metabolite activation; score 921
- CCKAR (Cholecystokinin receptor type A): listed by MetaLinksDB; metabolite activation; score 945
- CCKBR (Gastrin/cholecystokinin type B receptor): listed by MetaLinksDB; metabolite activation; score 940
- CCR1 (C-C chemokine receptor type 1): listed by MetaLinksDB; metabolite activation; score 921
- CCR3 (C-C chemokine receptor type 3): listed by MetaLinksDB; metabolite activation; score 921
- CCR4 (C-C chemokine receptor type 4): listed by MetaLinksDB; metabolite activation; score 921
- CCR5 (C-C chemokine receptor type 5): listed by MetaLinksDB; metabolite activation; score 921
- CCR9 (C-C chemokine receptor type 9): listed by MetaLinksDB; metabolite activation; score 921
- CNR1 (Cannabinoid receptor 1): listed by MetaLinksDB; metabolite activation; score 949
- CNR2 (Cannabinoid receptor 2): listed by MetaLinksDB; metabolite activation; score 921
- CXCR4 (C-X-C chemokine receptor type 4): listed by MetaLinksDB; metabolite activation; score 927
- CXCR6 (C-X-C chemokine receptor type 6): listed by MetaLinksDB; metabolite activation; score 921
- DRD2 (Dopamine receptor D2): listed by MetaLinksDB; metabolite activation; score 936
- DRD3 (Dopamine receptor D3): listed by MetaLinksDB; metabolite activation; score 928
- DRD4 (Dopamine receptor D4): listed by MetaLinksDB; metabolite activation; score 928
- EDNRA (Endothelin-1 receptor): listed by MetaLinksDB; metabolite activation; score 945
- EDNRB (Endothelin receptor type B): listed by MetaLinksDB; metabolite activation; score 943
- GALR1 (Galanin receptor type 1): listed by MetaLinksDB; metabolite activation; score 948
- GALR2 (Galanin receptor type 2): listed by MetaLinksDB; metabolite activation; score 943
- GALR3 (Galanin receptor type 3): listed by MetaLinksDB; metabolite binding; score 962; metabolite activation
- GHSR (Growth hormone secretagogue receptor type 1): listed by MetaLinksDB; metabolite activation; score 927
- GNRHR (Gonadotropin-releasing hormone receptor): listed by MetaLinksDB; metabolite activation; score 921
- GPR65 (G protein-coupled receptor 65): listed by MetaLinksDB; metabolite activation; score 921
- GRPR (Gastrin-releasing peptide receptor): listed by MetaLinksDB; metabolite activation; score 921
- HCRTR1 (Orexin/Hypocretin receptor type 1): listed by MetaLinksDB; metabolite activation; score 927
- HCRTR2 (Orexin receptor type 2): listed by MetaLinksDB; metabolite activation; score 921
- HRH1 (Histamine H1 receptor): listed by MetaLinksDB; metabolite binding; score 933
- HRH3 (Histamine H3 receptor): listed by MetaLinksDB; metabolite activation; score 942
- HRH4 (Histamine H4 receptor): listed by MetaLinksDB; metabolite activation; score 921
- HTR1A (5-hydroxytryptamine receptor 1A): listed by MetaLinksDB; metabolite activation; score 948
- HTR1B (5-hydroxytryptamine receptor 1B): listed by MetaLinksDB; metabolite activation; score 933
- HTR1E (5-hydroxytryptamine receptor 1E): listed by MetaLinksDB; metabolite activation; score 921
- HTR1F (5-hydroxytryptamine receptor 1F): listed by MetaLinksDB; metabolite activation; score 932
- HTR2B (5-hydroxytryptamine receptor 2B): listed by MetaLinksDB; metabolite activation; score 932
- HTR2C (5-hydroxytryptamine receptor 2C): listed by MetaLinksDB; metabolite activation; score 933
- HTR5A (5-hydroxytryptamine receptor 5A): listed by MetaLinksDB; metabolite activation; score 928
- KCNA6 (Potassium voltage-gated channel subfamily A member 6): listed by MetaLinksDB; metabolite activation
- KISS1R (KiSS-1 receptor): listed by MetaLinksDB; metabolite activation; score 921
- LPAR1 (Lysophosphatidic acid receptor 1): listed by MetaLinksDB; metabolite activation; score 921
- LPAR2 (Lysophosphatidic acid receptor 2): listed by MetaLinksDB; metabolite activation; score 921
- LPAR3 (Lysophosphatidic acid receptor 3): listed by MetaLinksDB; metabolite activation; score 933
- LTB4R (Leukotriene B4 receptor 1): listed by MetaLinksDB; metabolite activation; score 921
- LTB4R2 (Leukotriene B4 receptor 2): listed by MetaLinksDB; metabolite activation; score 921
- MCHR1 (Melanin-concentrating hormone receptor 1): listed by MetaLinksDB; metabolite activation; score 921
- MCHR2 (Melanin-concentrating hormone receptor 2): listed by MetaLinksDB; metabolite activation; score 921
- MLNR (Motilin receptor): listed by MetaLinksDB; metabolite activation; score 930
- NMBR (Neuromedin-B receptor): listed by MetaLinksDB; metabolite activation; score 921
- NMUR1 (Neuromedin-U receptor 1): listed by MetaLinksDB; metabolite activation; score 921
- NMUR2 (Neuromedin-U receptor 2): listed by MetaLinksDB; metabolite activation; score 921
- NPBWR2 (Neuropeptides B/W receptor type 2): listed by MetaLinksDB; metabolite activation; score 921
- NPFFR1 (Neuropeptide FF receptor 1): listed by MetaLinksDB; metabolite activation; score 921
- NPFFR2 (Neuropeptide FF receptor 2): listed by MetaLinksDB; metabolite activation; score 921
- NPSR1 (Neuropeptide S receptor): listed by MetaLinksDB; metabolite activation; score 921
- NPY1R (Neuropeptide Y receptor type 1): listed by MetaLinksDB; metabolite activation; score 921
- NPY2R (Neuropeptide Y receptor type 2): listed by MetaLinksDB; metabolite activation; score 921
- NPY4R (Neuropeptide Y receptor type 4): listed by MetaLinksDB; metabolite activation; score 921
- NPY5R (Neuropeptide Y receptor type 5): listed by MetaLinksDB; metabolite activation; score 921
- NTSR1 (Neurotensin receptor type 1): listed by MetaLinksDB; metabolite activation; score 921
- NTSR2 (Neurotensin receptor type 2): listed by MetaLinksDB; metabolite activation; score 921
- OPN4 (Melanopsin): listed by MetaLinksDB; metabolite activation; score 921
- OPRD1 (Delta-type opioid receptor): listed by MetaLinksDB; metabolite activation; score 921
- OPRK1 (Kappa-type opioid receptor): listed by MetaLinksDB; metabolite activation; score 951
- OPRL1 (Nociceptin receptor): listed by MetaLinksDB; metabolite activation; score 921
- OPRM1 (Mu-type opioid receptor): listed by MetaLinksDB; metabolite activation; score 955
- OXTR (Oxytocin receptor): listed by MetaLinksDB; metabolite activation; score 933
- PROKR1 (Prokineticin receptor 1): listed by MetaLinksDB; metabolite activation; score 921
- PROKR2 (Prokineticin receptor 2): listed by MetaLinksDB; metabolite activation; score 921
- PTGER1 (Prostaglandin E2 receptor EP1 subtype): listed by MetaLinksDB; metabolite activation; score 927
- PTGER3 (Prostaglandin E2 receptor EP3 subtype): listed by MetaLinksDB; metabolite activation; score 927
- PTGFR (Prostaglandin F2-alpha receptor): listed by MetaLinksDB; metabolite activation; score 921
- QRFPR (Pyroglutamylated RF-amide peptide receptor): listed by MetaLinksDB; metabolite activation; score 921
- RXFP3 (Relaxin-3 receptor 1): listed by MetaLinksDB; metabolite activation; score 921
- RXFP4 (Relaxin-3 receptor 2): listed by MetaLinksDB; metabolite activation; score 921
- SLC22A1 (Solute carrier family 22 member 1): listed by MEBOCOST; metabolite transporter
- SSTR1 (Somatostatin receptor type 1): listed by MetaLinksDB; metabolite activation; score 921
- SSTR2 (Somatostatin receptor type 2): listed by MetaLinksDB; metabolite activation; score 921
- SSTR4 (Somatostatin receptor type 4): listed by MetaLinksDB; metabolite activation; score 921
- SSTR5 (Somatostatin receptor type 5): listed by MetaLinksDB; metabolite activation; score 921
- TBXA2R (Thromboxane A2 receptor): listed by MetaLinksDB; metabolite activation; score 995
- TRHR (Thyrotropin-releasing hormone receptor): listed by MetaLinksDB; metabolite activation; score 936
- UTS2R (Urotensin-2 receptor): listed by MetaLinksDB; metabolite activation; score 921